Pathway figure: Targeting TGFB signaling pathway in LC
Paper: TGF-β as Predictive Marker and Pharmacological Target in Lung Cancer Approach. Valeria Ramundo, et al. Cancers (Basel). 2023 Apr;15(8). PMC10136495, F3
Candidate Homo sapiens genes, from OCR of the figure and alias matching: TGFBR1, MMP2, MMP9, ZEB1, VEGFA, SOX2, NANOG, COL4A1, MYC, FOXP3, IL2, IL6

Caption: Targeting TGF-β signaling pathway in LC.
